MNXR194109: reaction in the MetaNetX namespace

Reaction: AH2 (MNXM1105763) + Fe(II)-hydroxyheme i (MNXM818370) = A (MNXM35) + Fe(II)-heme i (MNXM818369) + H2O (WATER)
Not balanced or not checked.

The same reaction in each source database:
- Rhea 63396: Fe(II)-heme i + A + H2O = Fe(II)-hydroxyheme i + AH2
